Pathway figure: Schematic model of the role of TRA1/Sp1 pathway in the regulation of UHRF1
Paper: Signalling pathways in UHRF1-dependent regulation of tumor suppressor genes in cancer. Mahmoud Alhosin, et al. J Exp Clin Cancer Res. 2016;35:174. PMC5108085, F4

Caption: Schematic model of the role of TRα1/Sp1 pathway in the regulation of UHRF1. a. Abnormalities in T3/TRa1 pathway result in increasing of Sp1 binding to UHRF1 promoter causing its activation. UHRF1 overexpression suppresses the expression of p21 gene with subsequent cell proliferation and metastasis. b. Exposure of TR-expressing cells to T3 induces a decrease in Sp1 binding to UHRF1 promoter causing its inactivation. UHRF1 repression results in p21 reactivation with subsequent inhibition of cell proliferation and metastasis
